# Bckdk, branched chain ketoacid dehydrogenase kinase (Rattus norvegicus)

Lipid-related gene in the LIPID MAPS Proteome Database (LMP012615). Gene ID 29603. UniProt Q00972.

Alternate names: [3-methyl-2-oxobutanoate dehydrogenase [lipoamide]] kinase, mitochondrial; BCKDHKIN; BCKD-kinase; branched-chain alpha-ketoacid dehydrogenase kinase;
Map Location: 1q36
EC Number: 2.7.11.4
Summary: mitochondrial kinase; involved in oxidative degradation of branched-chain amino acids [RGD, Feb 2006]
Catalytic Activity: ATP + [3-methyl-2-oxobutanoate dehydrogenase (acetyl-transferring)] = ADP + [3-methyl-2-oxobutanoate dehydrogenase (acetyl-transferring)] phosphate.
Function: Catalyzes the phosphorylation and inactivation of the branched-chain alpha-ketoacid dehydrogenase complex, the key regulatory enzyme of the valine, leucine and isoleucine catabolic pathways. Key enzyme that regulate the activity state of the BCKD complex.
Ptm: Autophosphorylated.
Similarity: Belongs to the PDK/BCKDK protein kinase family
Similarity: Contains 1 histidine kinase domain
Subcellular Location: Mitochondrion matrix.
Subunit: Monomer.
GO function: [3-methyl-2-oxobutanoate dehydrogenase (acetyl-transferring)] kinase activity (IMP); ATP binding (IDA); protein serine/threonine kinase activity (IDA)
GO process: branched-chain amino acid catabolic process (IDA); phosphorylation (IDA); protein phosphorylation (IDA)
GO component: mitochondrial alpha-ketoglutarate dehydrogenase complex (IDA); mitochondrion (TAS)
Domains: Branched-chain alpha-ketoacid dehydrogenase kinase/Pyruvate dehydrogenase kinase, N-terminal; Histidine kinase-like ATPase, C-terminal domain; Signal transduction histidine kinase, core; Signal transduction histidine kinase-related protein, C-terminal